Relations of Homo sapiens CYP2F1 in Recon X, through Pathway Commons
Pathway Commons derived these pairs by rule from the database's reactions. Any PMIDs belong to those reactions, and may not test the pair.

CYP2F1 catalyses a step that follows the step catalysed by ACSL1 [PMID 9694844, 9784915]; ACSL3 [PMID 9694844, 9784915]; ACSL4 [PMID 9694844, 9784915]; ACSL5 [PMID 9694844, 9784915]; EPHX1; HSD17B2 [PMID 8099587, 9380738]; HSD17B7 [PMID 9380738, 12732193]; SLC27A2 [PMID 9694844, 9784915]; STS [PMID 2668275, 6957717, 10337002, 12038704].
CYP2F1 catalyses a step that precedes the step catalysed by ACSL1 [PMID 9694844, 9784915]; ACSL3 [PMID 9694844, 9784915]; ACSL4 [PMID 9694844, 9784915]; ACSL5 [PMID 9694844, 9784915]; EPHX1; SLC27A2 [PMID 9694844, 9784915].
CYP2F1 controls consumption of 17beta-estradiol [PMID 9380738]; arachidonate [PMID 2574990, 8631948, 8651708, 8913342, 11451964, 11996015 and 1 more]; benzo[a]pyrene; dibenzo[a,l]pyrene; estrone [PMID 10337002, 12038704]; naphthalene [PMID 1974816, 15579107, 28599267].
CYP2F1 controls production of 11,12-EET [PMID 8651708]; 12 Hydroxy arachidonic acid [PMID 2574990, 11996015, 15579107]; 14,15-EET [PMID 8631948, 8651708, 8913342, 11451964]; 16alpha-hydroxyestrone [PMID 10337002, 12038704]; 2-hydroxy-17beta-estradiol [PMID 9380738]; 5,6-EET [PMID 8631948, 8651708, 8913342, 11451964]; 8,9-EET [PMID 8631948, 8651708, 8913342, 11451964]; FAD [PMID 8651708].